Organism: Salmonella paratyphi B (strain ATCC BAA-1250 / SPB7)

Sub-pathway: CoA from (R)-pantothenate
Step 1 of 5: Pantothenate kinase, gene coaA (SPAB_05126), UniProt A9N0I2, EC 2.7.1.33
  (R)-pantothenate + ATP = (R)-4'-phosphopantothenate + ADP + H(+) [RHEA:16373]
  Location: Cytoplasm
  Evidence for the pathway: by sequence model
Step 4 of 5: Phosphopantetheine adenylyltransferase, gene coaD (SPAB_04624), UniProt A9MVM9, EC 2.7.7.3
  (R)-4'-phosphopantetheine + ATP + H(+) = 3'-dephospho-CoA + diphosphate [RHEA:19801]
  Cofactors: Mg(2+)
  Location: Cytoplasm
  Evidence for the pathway: by sequence model

Pathway: coenzyme A biosynthesis (cofactor biosynthesis) in Salmonella paratyphi B (strain ATCC BAA-1250 / SPB7).
